iAM_Pk459: Glutathione metabolism
Organism: Plasmodium knowlesi strain H
2 reactions and 6 genes.
The model file names no subsystems; reactions are grouped by the subsystem or pathway that their identifiers have in BiGG, VMH, KEGG or MetaCyc, so a group may be only a fragment of its pathway.

1. Glutathione peridoxase, EC 1.11.1.9
   2 Reduced glutathione + Hydrogen peroxide ⇌ Oxidized glutathione + 2 H2O  (cytosol)
   Genes: (PKNH_1234400 or PKNH_1312100) or (PKNH_0116700 or PKNH_1243400) or (PKNH_0107800 or PKNH_0838600)

2. Glutathione peroxidase  mitochondria, EC 1.11.1.9
   2 Reduced glutathione + Hydrogen peroxide ⇌ Oxidized glutathione + 2 H2O  (mitochondria)
   Genes: PKNH_0116700 or PKNH_1243400

Genes: PKNH_1234400, PKNH_1312100, PKNH_0116700, PKNH_1243400, PKNH_0107800, PKNH_0838600